Organism: Homo sapiens
Source: miRTarBase
Content: experimentally tested microRNA to target interactions; genes are those of the organism named

Weak evidence from HITS-CLIP, PMID 19536157 (6):
- STARD8 (StAR related lipid transfer domain containing 8)
- PGPEP1 (pyroglutamyl-peptidase I)
- RBM48 (RNA binding motif protein 48)
- CIAO1 (cytosolic iron-sulfur assembly component 1)
- ISY1 (ISY1 spliceosome associated protein)
- GNL3L (G protein nucleolar 3 like)

Weak evidence from HITS-CLIP, PMID 23313552 (59):
ADIPOQ, AGTRAP, AGXT2, ASXL2, ATXN3, C11orf58, CCDC80, CD46, CDH7, CEP104, COX18, DHDDS, DSN1, EVI5, FBXO45, FNDC3B, FUT2, FYTTD1, GARIN1A, GOLGA3, GP5, GPBP1, INMT, KIAA1328, MANSC1,
MICOS10, MRNIP, NUDT7, OCRL, PARP2, PIGR, PJVK, PLLP, PNMA2, QPCTL, RAB4A, RETREG2, RPL24, SCNM1, SIT1, SLC1A5, SNRPD1, SNRPD3, STK4, TACO1, TANGO2, TES, TFDP2, TMEM120B, TMPRSS12,
TNFRSF13C, TTC21B, YME1L1, ZNF17, ZNF286B, ZNF641, ZNF708, ZNF749, ZYG11A

Weak evidence from HITS-CLIP, PMID 23706177 (2):
ITGA3, SLC11A2

Weak evidence from HITS-CLIP, PMID 23824327 (182):
ABI2, ACAA2, ACOX1, AFG2A, AGAP9, AHR, AKIP1, ANGPT4, ANKFY1, APOBEC3F, ARMH3, ARSK, ATL3, ATP6V1A, BCL10, BPNT1, BZW1, CAPN7, CBY3, CCL22, CCNF, CDC73, CEP43, CEP97, CERT1,
CHMP1B, CLEC17A, CLSTN1, CPM, CPSF2, CRCP, CRIPT, CSTF1, DARS1, DESI1, DNAH9, DNAJC10, DNAL1, DSEL, DYRK4, EBNA1BP2, EHD2, ERCC6L2, ERGIC1, FAHD1, FAM186A, FAT3, FBXW8, FOSL2, FRRS1,
GALNT10, GCNT4, GGCX, GJD3, GLP2R, HECTD3, HINT1, IGF1, IGSF6, IL12RB2, ITGB3, KCNK5, KIAA1210, KIF1C, KLHL21, KLHL26, KLLN, LINC00598, LINC02908, LLGL1, LRIG2, LRRC47, LYSET, MAPKAPK5, MARCHF6,
MCF2L2, MLH1, MOB1B, MOB3A, MORN4, MRO, MRPS16, MSANTD4, MSRB2, MTMR10, MYH9, NAV1, NCKIPSD, NDUFA7, NHLRC2, NKRF, NPR1, NUDT19, NUP155, OSBPL10, OSBPL2, PAQR5, PCDHA6, PCDHB11, PCNP,
PI4K2B, PLD6, PLEKHA1, PLEKHH1, PMPCA, POLR2J3, PPM1D, PPM1L, PPP1R16B, PPTC7, PRECSIT, PRICKLE1, PRRG4, PTRH2, RASSF9, RBBP4, RBMS2, RFTN2, RHOF, RMDN1, RNF24, RPL7L1, RRAD, SCD5, SCUBE3,
SFT2D2, SGTB, SIGLEC10, SLC10A6, SLC19A3, SLC1A2, SLC25A34, SLC29A4, SLC35E2A, SLC38A7, SLFN12L, SMTNL2, SNX1, SP140L, SSR1, SSR3, SYNC, SYNJ2, TASOR, TBC1D19, TESMIN, THAP5, TLN1, TMEM239, TMEM91,
TMPPE, TOR1AIP2, TOX4, TRAF3IP2, TRIM66, TRPM6, TRUB2, TTC39B, TTC9C, UBE2D4, UBE2F, UPK3BL1, UQCRQ, WDR12, WDR55, WDR75, WHAMM, WIZ, WWTR1, XKR4, ZDHHC20, ZKSCAN3, ZNF124, ZNF280C, ZNF284,
ZNF324B, ZNF451, ZNF490, ZNF623, ZNF701, ZNF770, ZSCAN29

Weak evidence from HITS-CLIP, PMID 27418678 (10):
ARL5C, SOX6, YY1, MDM4, TVP23C, RBM43, NRIP3, MATN3, SHISA2, GRIK2

Weak evidence from PAR-CLIP, PMID 20371350 (7):
GOLGA4, SUSD1, FOXC1, ETV3, IGFBP5, SLC6A9, FGF2

Weak evidence from PAR-CLIP, PMID 21572407 (9):
C18orf32, CD3D, KLF17, KLF8, LY6G5B, SEPHS1, TMEM245, TMEM33, ZFP91

Weak evidence from PAR-CLIP, PMID 22012620 (3):
- CLOCK (clock circadian regulator)
- CRIPTO3 (cripto, EGF-CFC family member 3)
- PPP1R15B (protein phosphatase 1 regulatory subunit 15B)

Weak evidence from PAR-CLIP, PMID 22100165 (3):
NPY4R, AQR, CLCN6

Weak evidence from PAR-CLIP, PMID 23446348 (30):
ZFAND4, MED28, TNRC6A, GHITM, DNAH17, FBXW2, LSG1, ADAMTS4, ZNF703, SUGT1, H2AC13, MRRF, MCRIP2, H2BC7, ESCO2, FTO, ALG10B, DUSP28, ZNF70, RPAP2, IRAK3, METTL14, SF3B3, GNG4, ZCCHC8,
SUMF2, TMEM11, RPP30, XIAP, TMEM41B

Weak evidence from PAR-CLIP, PMID 23592263 (20):
- UBE2B (ubiquitin conjugating enzyme E2 B)
- TBXA2R (thromboxane A2 receptor)
- ZNF584 (zinc finger protein 584)
- HAVCR2 (hepatitis A virus cellular receptor 2)
- H4C14 (H4 clustered histone 14)
- NUP43 (nucleoporin 43)
- LMBR1L (limb development membrane protein 1 like)
- ZNF557 (zinc finger protein 557)
- ACADL (acyl-CoA dehydrogenase long chain)
- LYN (LYN proto-oncogene, Src family tyrosine kinase)
- CCDC117 (coiled-coil domain containing 117)
- PHAX (phosphorylated adaptor for RNA export)
- NAA25 (N-alpha-acetyltransferase 25, NatB auxiliary subunit)
- BAMBI (BMP and activin membrane bound inhibitor)
- HAUS3 (HAUS augmin like complex subunit 3)
- ADA2 (adenosine deaminase 2)
- H4C15 (H4 clustered histone 15)
- SERAC1 (serine active site containing 1)
- STMN1 (stathmin 1)
- TTLL1 (TTL family tubulin polyglutamylase complex subunit L1)

Weak evidence from PAR-CLIP, PMID 26701625 (9):
FBXW7, CNTLN, COL1A1, KDM2A, H4C5, GAN, EIF1AD, CDCP1, JADE2

Weak evidence from PAR-CLIP, PMID 27292025 (29):
CD180, CGNL1, CLPB, CNBP, CRPPA, CYP51A1, FAM151B, GAPVD1, GINM1, GNAI3, HEXA, INTS13, LRRC3C, MYOM2, PPFIBP1, RAB5B, REEP3, S1PR2, SERTAD1, TCF23, TMED10, TRAPPC2B, TXNDC16, TYRO3, USP6NL,
YES1, ZNF329, ZNF713, ZNF790

microRNA: hsa-miR-3913-5p
